EC 1.4.3.25: L-arginine oxidase (BRENDA)
Reaction: L-arginine + H2O + O2 = 5-guanidino-2-oxopentanoate + NH3 + H2O2
Class: Oxidoreductases > Acting on the CH-NH2 group of donors > With oxygen as acceptor
BRENDA pathways: arginine metabolism; lysine metabolism
KEGG pathways: Lysine degradation; Tropane, piperidine and pyridine alkaloid biosynthesis
MetaCyc pathways: L-arginine degradation VIII (arginine oxidase pathway); L-lysine degradation II (L-pipecolate pathway); L-lysine degradation VII

Protein:
- Synechococcus elongatus PCC 7942 = FACHB-805, Synechococcus cedorum, Synechococcus cedorum PCC 6908, Synechococcus elongatus PCC 7942, Synechococcus sp., Synechococcus sp. PCC 7942, Pseudomonas sp., Pseudomonas sp. TPU 7192, Pseudomonas putida, Pseudomonas putida ATCC 25571, Oceanobacter kriegii, Amanita phalloides [Pistorius 1980, Gau 2007, Bockholt 1996, Matsui 2016, Miller 1971, Nakano 2019, Stasyuk 2021]
- aoxA (P72346); Synechococcus elongatus [Gau 2007]
- lgoX (Q8L3C7) (wild-type L-glutamate oxidase enzyme shows strict substrate specificity for L-glutamate. The R305E mutant variant of L-glutamate oxidase exhibits strict specificity for L-arginine, cf. EC 1.4.3.11); Streptomyces sp. X-119-6 [Yano 2021]

Natural substrates and products:
- L-arginine + H2O + O2 -> 5-guanidino-2-oxopentanoate + NH3 + H2O2; Synechococcus elongatus, Synechococcus cedorum, Synechococcus cedorum PCC 6908, Synechococcus elongatus PCC 7942 [Gau 2007]

Substrates and products:
- enzyme catalyzes the oxidative deamination of the basic amino acids: L-arginine, L-lysine, L-ornithine and L-histidine. In the presence of catalase and of any of these amino acids, 0.5 mol O2 is consumed, and 1 mol ammonia is formed for each mol amino acid oxidized; Synechococcus elongatus PCC 7942 = FACHB-805 [Pistorius 1980]
- L-arginine + H2O + O2 -> 5-guanidino-2-oxopentanoate + NH3 + H2O2; Synechococcus elongatus PCC 7942 = FACHB-805, Oceanobacter kriegii [Pistorius 1980, Nakano 2019]
- L-arginine + H2O + O2 -> 5-guanidino-2-oxopentanoate + NH3 + H2O2 (product: the enzyme catalyzes the oxidative deamination of L-arginine and converts L-arginine to 2-ketoarginine, which is nonenzymatically converted into 4-guanidinobutyric acid when the hydrogen peroxide formed by L-arginine oxidation is not removed); Pseudomonas sp., Pseudomonas sp. TPU 7192 [Matsui 2016]
- L-arginine + H2O + O2 -> 5-guanidino-2-oxopentanoate + NH3 + H2O2 (wild-type L-glutamate oxidase enzyme shows strict substrate specificity for L-glutamate. The R305E mutant variant of L-glutamate oxidase exhibits strict specificity for L-arginine); Streptomyces sp. X-119-6 [Yano 2021]
- L-canavanine + H2O + O2 -> 2-oxocanavanine + NH3 + H2O2; Pseudomonas sp., Pseudomonas sp. TPU 7192 [Matsui 2016]
- L-histidine + H2O + O2 -> 2-oxohistidine + NH3 + H2O2; Synechococcus elongatus PCC 7942 = FACHB-805 [Pistorius 1980]
- L-histidine + H2O + O2 -> 2-oxohistidine + NH3 + H2O2 (less than 2% of the activity with L-arginine); Synechococcus elongatus, Synechococcus cedorum, Synechococcus cedorum PCC 6908, Synechococcus elongatus PCC 7942 [Gau 2007]
- L-homoarginine + H2O + O2 -> 2-oxohomoarginine + NH3 + H2O2; Pseudomonas sp., Pseudomonas sp. TPU 7192 [Matsui 2016]
- L-lysine + H2O + O2 -> 2-oxolysine + NH3 + H2O2; Synechococcus elongatus PCC 7942 = FACHB-805, Pseudomonas sp., Pseudomonas sp. TPU 7192 [Pistorius 1980, Matsui 2016]
- L-lysine + H2O + O2 -> 2-oxolysine + NH3 + H2O2 (15% of the activity with L-arginine); Oceanobacter kriegii [Nakano 2019]
- L-lysine + H2O + O2 -> 2-oxolysine + NH3 + H2O2 (73% of the activity with L-arginine); Synechococcus elongatus [Gau 2007]
- L-lysine + H2O + O2 -> 2-oxolysine + NH3 + H2O2 (81% of the activity with L-arginine); Synechococcus cedorum, Synechococcus cedorum PCC 6908 [Gau 2007]
- L-lysine + H2O + O2 -> 2-oxolysine + NH3 + H2O2 (82% of the activity with L-arginine); Synechococcus elongatus, Synechococcus elongatus PCC 7942 [Gau 2007]
- L-ornithine + H2O + O2 -> 2-oxoornithine + NH3 + H2O2; Synechococcus elongatus PCC 7942 = FACHB-805 [Pistorius 1980]
- L-ornithine + H2O + O2 -> 2-oxoornithine + NH3 + H2O2 (28% of the activity with L-arginine); Synechococcus elongatus, Synechococcus elongatus PCC 7942 [Gau 2007]
- L-ornithine + H2O + O2 -> 2-oxoornithine + NH3 + H2O2 (35% of the activity with L-arginine); Synechococcus cedorum, Synechococcus cedorum PCC 6908 [Gau 2007]
- L-ornithine + H2O + O2 -> 2-oxoornithine + NH3 + H2O2 (46% of the activity with L-arginine); Synechococcus elongatus [Gau 2007]

Cofactors:
- FAD (1 mol of FAD being contained per mol of subunit. Purified enzyme shows absorption maxima at 275, 375, and 460 nm); Pseudomonas sp. [Matsui 2016]
- FAD (1 mol per mol of enzyme); Synechococcus elongatus PCC 7942 = FACHB-805 [Pistorius 1980]
- FAD (FAD-dependent enzyme); Oceanobacter kriegii [Nakano 2019]
- FAD (evaluation of the binding site); Synechococcus elongatus [Gau 2007]

Inhibitors (-):
- not inhibitory: EDTA, p-chloromercuric acid, hydroxylamine, p-aminobenzoic acid, 8-hydroxyquinoline, sodium cyanide; Synechococcus elongatus PCC 7942 = FACHB-805 [Pistorius 1980]
- 1-naphthol (10 mM, 53% inhibition); Synechococcus elongatus PCC 7942 = FACHB-805 [Pistorius 1980]
- Ca2+; Synechococcus cedorum, Synechococcus elongatus [Gau 2007]
- Cd2+; Synechococcus elongatus PCC 7942 = FACHB-805 [Pistorius 1980]
- Co2+; Synechococcus elongatus PCC 7942 = FACHB-805 [Pistorius 1980]
- Cu2+; Synechococcus elongatus PCC 7942 = FACHB-805 [Pistorius 1980]
- Mn2+; Synechococcus elongatus PCC 7942 = FACHB-805 [Pistorius 1980]
- nordihydroguaiaretic acid (0.5 mM, 63% inhibition); Synechococcus elongatus PCC 7942 = FACHB-805 [Pistorius 1980]
- o-phenanthroline (5 mM, 72% inhibition); Synechococcus elongatus PCC 7942 = FACHB-805 [Pistorius 1980]
- Sodium azide (100 mM, 77% inhibition); Synechococcus elongatus PCC 7942 = FACHB-805 [Pistorius 1980]
- Zn2+; Synechococcus elongatus PCC 7942 = FACHB-805 [Pistorius 1980]

IC50:
- 0.06 mM for Cu2+ (pH 7.0, 20°C); Synechococcus elongatus PCC 7942 = FACHB-805 [Pistorius 1980]
- 0.065 mM for Zn2+ (pH 7.0, 20°C); Synechococcus elongatus PCC 7942 = FACHB-805 [Pistorius 1980]
- 0.15 mM for Cd2+ (pH 7.0, 20°C); Synechococcus elongatus PCC 7942 = FACHB-805 [Pistorius 1980]
- 0.16 mM for Mn2+ (pH 7.0, 20°C); Synechococcus elongatus PCC 7942 = FACHB-805 [Pistorius 1980]
- 0.38 mM for Co2+ (pH 7.0, 20°C); Synechococcus elongatus PCC 7942 = FACHB-805 [Pistorius 1980]
- 1.1 mM for Ca2+ (pH not specified in the publication, temperature not specified in the publication); Synechococcus elongatus, Synechococcus cedorum [Gau 2007]
- 1.6 mM for Ca2+ (pH not specified in the publication, temperature not specified in the publication); Synechococcus elongatus [Gau 2007]

KM:
- 0.149 mM for L-arginine (pH 7.0, 37°C); Pseudomonas sp. [Matsui 2016]
- 0.223 mM for L-arginine (pH 8.0, 40°C, L-glutamate oxidase mutant R305E); Streptomyces sp. X-119-6 [Yano 2021]
- 3 mM for L-arginine (pH not specified in the publication, temperature not specified in the publication); Synechococcus elongatus [Gau 2007]
- 4 mM for L-arginine (pH not specified in the publication, temperature not specified in the publication); Synechococcus cedorum [Gau 2007]
- 5 mM for L-arginine (pH not specified in the publication, temperature not specified in the publication); Synechococcus elongatus [Gau 2007]
- 5.25 mM for L-lysine (pH 7.0, 37°C); Pseudomonas sp. [Matsui 2016]

kcat:
- 3.42 s-1 for L-arginine (pH 8.0, 40°C, L-glutamate oxidase mutant R305E); Streptomyces sp. X-119-6 [Yano 2021]

kcat/KM:
- 15.3 mM-1 s-1 for L-arginine (pH 8.0, 40°C, L-glutamate oxidase mutant R305E); Streptomyces sp. X-119-6 [Yano 2021]

Specific activity:
- 120.3 µmol/min/mg (substrate L-arginine, 20°C, pH 7.0); Synechococcus elongatus PCC 7942 = FACHB-805 [Pistorius 1980]

Function:
- evolution (L-arginine oxidase evolves from a highly thermostable and promiscuous FAD-dependent amino acid oxidase); Oceanobacter kriegii [Nakano 2019]
- physiological function (growth on L-arginine as the sole source of carbon and nitrogen induces synthesis of the enzymes of a catabolic pathway for arginine. The catabolic sequence in this pathway is: L-arginine - alpha-ketoarginine - gamma-guanidinobutanoate - gamma-aminobutanoate. Cell-free extracts of cultures grown on L-arginine produce ammonia from L-arginine, CO2 from alpha-ketoarginine, and show hydrolytic removal of urea from gamma-guanidinobutanoate); Pseudomonas putida [Miller 1971]
- physiological function (mutant cells lacking L-amino acid oxidase protein cannot grow on L-arginine as sole N-source. Mutant cells can grow on nitrate or ammonium as N-source under photoautotropic conditions with a growth rate of about 75% of the wild-type rate. Under these conditions the photosynthetic O2 evolving activity is reduced by about the same amount, and the pigment content, especially the phycobiliprotein content, is much lower than in wild-type); Synechococcus sp. [Bockholt 1996]

Localisation:
- intracellular (small part of the protein); Synechococcus sp. [Bockholt 1996]
- periplasm (40-60% of total activity); Synechococcus cedorum [Gau 2007]
- periplasm (predominant localization); Synechococcus sp. [Bockholt 1996]

Variants:
- R305E (wild-type enzyme shows strict substrate specificity for L-glutamate. The mutant variant of L-glutamate oxidase exhibits strict specificity for L-arginine. L-Glutamate oxidase R305E mutant is a thermostable and pH stable enzyme); Streptomyces sp. X-119-6 [Yano 2021]

Subunits:
- x * 50000, SDS-PAGE; Synechococcus sp. [Bockholt 1996]
- dimer (2 * 49000, SDS-PAGE); Synechococcus elongatus PCC 7942 = FACHB-805 [Pistorius 1980]
- octamer (8 * 66000, SDS-PAGE, 8 * 66300, calculated); Pseudomonas sp. [Matsui 2016]

Molecular weight:
- 49000 Da (2 * 49000, SDS-PAGE); Synechococcus elongatus PCC 7942 = FACHB-805 [Pistorius 1980]
- 50000 Da (x * 50000, SDS-PAGE); Synechococcus sp. [Bockholt 1996]
- 528000 Da (gel filtration); Pseudomonas sp. [Matsui 2016]
- 66000 Da; Pseudomonas sp. [Matsui 2016]
- 66300 Da; Pseudomonas sp. [Matsui 2016]
- 98000 Da (gel filtration); Synechococcus elongatus PCC 7942 = FACHB-805 [Pistorius 1980]

pH optimum:
- 5.5; Pseudomonas sp. [Matsui 2016]
- 6-6.5 (substrate L-histidine); Synechococcus elongatus PCC 7942 = FACHB-805 [Pistorius 1980]
- 7 (substrate L-arginine); Synechococcus elongatus PCC 7942 = FACHB-805 [Pistorius 1980]
- 8 (L-glutamate oxidase mutant R305E); Streptomyces sp. X-119-6 [Yano 2021]

pH range:
- 6-10 (pH 6.0: about 15% of maximal activity, pH 10: about 35% of maximal activity, L-glutamate oxidase mutant R305E); Streptomyces sp. X-119-6 [Yano 2021]

Temperature optimum:
- 40 °C (L-glutamate oxidase mutant R305E); Streptomyces sp. X-119-6 [Yano 2021]
- 55 °C; Pseudomonas sp. [Matsui 2016]

Temperature range:
- 30-60 °C (30°C: more than 90% of maximal activity, 60°C: about 75% of maximal activity, L-glutamate oxidase mutant R305E); Streptomyces sp. X-119-6 [Yano 2021]

pH stability:
- 5-11 (1 h, 40°C, residual activity is over 80% in the pH range of 5.0-11.0, L-glutamate oxidase mutant R305E); Streptomyces sp. X-119-6 [Yano 2021]
- 5.5-7.5; Pseudomonas sp. [Matsui 2016]

Thermal stability:
- 50 °C (pH 7.4, remaining activity is 100% after 1 h incubation, L-glutamate oxidase mutant R305E); Streptomyces sp. X-119-6 [Yano 2021]
- 60 °C (pH 7.4, remaining activity is 88% after 1 h incubation, L-glutamate oxidase mutant R305E); Streptomyces sp. X-119-6 [Yano 2021]
- 60 °C (stable up to); Pseudomonas sp. [Matsui 2016]
- 70 °C (pH 7.4, remaining activity is 60% after 1 h incubation, L-glutamate oxidase mutant R305E); Streptomyces sp. X-119-6 [Yano 2021]
- 71 °C (pH 7.4, melting temperature,L-glutamate oxidase mutant R305E); Streptomyces sp. X-119-6 [Yano 2021]

Crystal structure:
- structure of the L-glutamate oxidase R305E mutant enzymed is determined at 2.65 A resolution; Streptomyces sp. X-119-6 [Yano 2021]

Purification:
- both native and recombinant protein; Pseudomonas sp. [Matsui 2016]
- L-glutamate oxidase R305E mutant enzyme; Streptomyces sp. X-119-6 [Yano 2021]

Application:
- analysis (an amperometric biosensors for L-arginine determination is described that is based on L-arginine oxidase and peroxidase-like nanozymes); Amanita phalloides [Stasyuk 2021]
- diagnostics (the R305E mutant enzyme is suitable for the determination of L-arginine. L-Arginine can be a medical biomarker because patients with argininemia or cancer show unusual concentrations of L-arginine in the blood); Streptomyces sp. X-119-6 [Yano 2021]

Names used:
- aoxA; Synechococcus sp. [Bockholt 1996]
- ArgO; Amanita phalloides [Stasyuk 2021]
- aroD; Pseudomonas sp., Oceanobacter kriegii [Matsui 2016, Nakano 2019]

References:
[Pistorius 1980] Pistorius, E.K.; Voss, H. Some properties of a basic L-amino-acid oxidase from Anacystis nidulans (1980), Biochim. Biophys. Acta, 611, 227-240.
[Gau 2007] Gau, A.E.; Heindl, A.; Nodop, A.; Kahmann, U.; Pistorius, E.K. L-amino acid oxidases with specificity for basic L-amino acids in cyanobacteria (2007), Z. Naturforsch. C, 62, 273-284.
[Bockholt 1996] Bockholt, R.; Scholten-Beck, G.; Pistorius, E.K. Construction and partial characterization of an L-amino acid oxidase-free Synechococcus PCC 7942 mutant and localization of the L-amino acid oxidase in the corresponding wild type (1996), Biochim. Biophys. Acta, 1307, 111-121.
[Matsui 2016] Matsui, D.; Terai, A.; Asano, Y. L-Arginine oxidase from Pseudomonas sp. TPU 7192: Characterization, gene cloning, heterologous expression, and application to L-arginine determination (2016), Enzyme Microb. Technol., 82, 151-157.
[Miller 1971] Miller, D.; Rodwell, V. Metabolism of basic amino acids in Pseudomonas putida. Intermediates in L-arginine catabolism (1971), J. Biol. Chem., 246, 5053-5058.
[Nakano 2019] Nakano, S.; Niwa, M.; Asano, Y.; Ito, S. Following the evolutionary track of a highly specific L-arginine oxidase by reconstruction and biochemical analysis of ancestral and native enzymes (2019), Appl. Environ. Microbiol., 85, e00459-19 .
[Stasyuk 2021] Stasyuk, N.; Gayda, G.; Demkiv, O.; Darmohray, L.; Gonchar, M.; Nisnevitch, M. Amperometric biosensors for L-arginine determination based on L-arginine oxidase and peroxidase-like nanozymes (2021), Appl. Sci., 11, 7024 .
[Yano 2021] Yano, Y.; Matsuo, S.; Ito, N.; Tamura, T.; Kusakabe, H.; Inagaki, K.; Imada, K. A new L-arginine oxidase engineered from L-glutamate oxidase (2021), Protein Sci., 30, 1044-1055 .